Reaction: L-Galactono-1,4-lactone (MNXM1092988) + 2 Ferricytochrome c (MNXM731967) = 2 Ferrocytochrome (MNXM5750) + L-ascorbate (MNXM727871)
Not balanced or not checked.

The same reaction in each source database:
- BiGG: 2 Ferrocytochrome c C42H53FeN8O6S2 + 3 H+ + L-Ascorbate = 2 Ferricytochrome c C42H52FeN8O6S2 + L-Galactono-1,4-lactone

Names: L-galactono-1,4-lactone dehydrogenase

Source identifiers: BiGG GLACDH_m
MetaNetX MNXR157745
